regulating synaptic membrane exocytosis protein 4
KEGG ortholog K15299
Symbol: RIMS4, RIM4

## Functional classification
  KEGG Orthology (KO) > Brite Hierarchies > Protein families: genetic information processing > Membrane trafficking
  Membrane trafficking > Exocytosis > Calcium ion-dependent exocytosis > Acrosomal exocytosis proteins

## Genes in model organisms
  Homo sapiens (human): RIMS4
  Mus musculus (house mouse): Rims4
  Rattus norvegicus (rat): Rims4
  Danio rerio (zebrafish): rims4

## References
  Wang Y and Sudhof TC. Genomic definition of RIM proteins: evolutionary amplification of a family of synaptic regulatory proteins. Genomics 81:126-37 (2003) doi:10.1016/s0888-7543(02)00024-1
  Wang Y et al. Rim is a putative Rab3 effector in regulating synaptic-vesicle fusion. Nature 388:593-8 (1997) PMID:9252191
